fenvalerate
Heterotremata, Comparative Toxicogenomics Database, MeSH C017690

Fenvalerate results in increased activity of protein:
- GDH, GPT (PMID 7516287)
